Reaction: Amylose + ADP alpha-D-glucoside <-> ADP + Amylose (SABIO-RK)

Zea mays: starch synthase (EC 2.4.1.21), Ss1 (O49064). Source: Purification and characterization of soluble starch synthases from maize endosperm (PMID 10620332).
  - ADP alpha-D-glucoside + Amylose => Amylose + ADP; tissue endosperm; activated by Citrate; rate law Michaelis-Menten; pH 8, 37 °C; Vmax 1.433e-05 ± 6.667e-07 mol s^-1 g^-1, concentration(ADP alpha-D-glucoside) 0 to 0.002 M, concentration(Amylose) 10 mg/ml, concentration(Citrate) 0.5 M, Km(ADP alpha-D-glucoside) 0.00015 ± 2e-05 M
  - Amylose + ADP alpha-D-glucoside => Amylose + ADP; tissue endosperm; rate law Michaelis-Menten; pH 8, 37 °C; concentration(ADP alpha-D-glucoside) 0 to 0.002 M, Km(ADP alpha-D-glucoside) 0.00045 ± 0.0001 M, concentration(Amylose) 10 mg/ml, Vmax 1.65e-05 ± 1.5e-06 mol s^-1 g^-1
Zea mays: starch synthase (EC 2.4.1.21), dull1 (O64923). Source: Purification and characterization of soluble starch synthases from maize endosperm (PMID 10620332).
  - Amylose + ADP alpha-D-glucoside => Amylose + ADP; tissue endosperm; activated by Citrate; rate law Michaelis-Menten; pH 8, 37 °C; concentration(ADP alpha-D-glucoside) 0 to 0.004 M, concentration(Citrate) 0.5 M, concentration(Amylose) 10 mg/ml, Km(ADP alpha-D-glucoside) 0.00055 ± 0.00011 M, Vmax 6.75e-05 ± 4.833e-06 mol s^-1 g^-1
  - Amylose + ADP alpha-D-glucoside => ADP + Amylose; tissue endosperm; rate law Michaelis-Menten; pH 8, 37 °C; concentration(Amylose) 10 mg/ml, Vmax 8e-05 ± 5.833e-06 mol s^-1 g^-1, concentration(ADP alpha-D-glucoside) 0 to 0.004 M, Km(ADP alpha-D-glucoside) 0.0007 ± 0.00013 M
  - Amylose + ADP alpha-D-glucoside => Amylose + ADP; tissue endosperm; activated by Citrate; pH 8, 37 °C; concentration(Citrate) 0.5 M, Km(Amylose) 0.084 ± 0.026 mg/ml, Vmax 4.117e-05 ± 2e-06 mol s^-1 g^-1, concentration(ADP alpha-D-glucoside) 0.004 M, concentration(Amylose) 0 to 10 mg/ml
  - ADP alpha-D-glucoside + Amylose => Amylose + ADP; tissue endosperm; pH 8, 37 °C; concentration(Amylose) 0 to 10 mg/ml, concentration(ADP alpha-D-glucoside) 0.004 M, Vmax 5.45e-05 ± 6.333e-06 mol s^-1 g^-1, Km(Amylose) 0.77 ± 0.23 mg/ml